Mir29c: innate immunity interactions
Curated in InnateDB. Organism: Mus musculus.

- Ifng interacts with Mir29c (transcriptional regulation; Mir29c rna, Ifng rna). enzymatic study, epithelial cell, embryonic kidney cell line, PMID 21785411